Cd2 (MGI:MGI:88320)
GO-CAM causal activity model. Organism: Mus musculus.

Annotated activities:
- Cd2 has identical protein binding; input Cd2 [physical interaction: PMID 1383383]
- Cd2 has protein binding; input Cd48 [physical interaction: PMID 1383383]
Other statements:
- Cd2 (located in cell-cell junction) [direct assay: PMID 23793062]
- Cd2 (located in cytoplasmic side of plasma membrane) [direct assay: PMID 1383383]
- Cd2 (located in external side of plasma membrane (part of CD4-positive, alpha-beta T cell)) [direct assay: PMID 8125140]
- Cd2 (located in external side of plasma membrane (part of T cell)) [direct assay: PMID 12874832]
- Cd2 (located in external side of plasma membrane) [sequence orthology: PMID 21460847]
- Cd2 (located in extracellular region) [direct assay: PMID 1383383]
- Cd2 (located in plasma membrane) [direct assay: PMID 1383383]